Oxidative phosphorylation in Marchantia polymorpha (Common liverwort) (Marchantia aquatica)

Class: Energy metabolism

Member: Cytochrome c oxidase subunit 1, gene COX1, UniProt P26856, EC 7.1.1.9
  4 Fe(II)-[cytochrome c] + O2 + 8 H(+)(in) => 4 Fe(III)-[cytochrome c] + 2 H2O + 4 H(+)(out) [RHEA:11436]
  Cofactors: heme, Cu cation
  Location: Mitochondrion inner membrane; Multi-pass membrane protein
  Function: Component of the cytochrome c oxidase, the last enzyme in the mitochondrial electron transport chain which drives oxidative phosphorylation. The respiratory chain contains 3 multisubunit complexes succinate dehydrogenase (complex II, CII), ubiquinol-cytochrome c oxidoreductase (cytochrome b-c1 complex, complex III, CIII) and cytochrome c oxidase (complex IV, CIV), that cooperate to transfer electrons derived from NADH and succinate to molecular oxygen, creating an electrochemical gradient over the inner membrane that drives transmembrane transport and the ATP synthase. Cytochrome c oxidase is the component of the respiratory chain that catalyzes the reduction of oxygen to water. Electrons originating from reduced cytochrome c in the intermembrane space (IMS) are transferred via the dinuclear copper A center (CU(A)) of subunit 2 and heme A of subunit 1 to the active site in subunit 1, a binuclear center (BNC) formed by heme A3 and copper B (CU(B)). The BNC reduces molecular oxygen to 2 water molecules using 4 electrons from cytochrome c in the IMS and 4 protons from the mitochondrial matrix.
  Evidence for the pathway: by similarity
